APTX-XRCC1-LIG3
Signalling relations curated in SPIKE. Organism: Homo sapiens.
Involvement in single-strand breaks repairH. Luo, D.W. Chan, T. Yang, M. Rodriguez, B.P. Chen, M.Leng, J.J. Mu, D. Chen, Z. Songyang, Y. Wang, J. Qin, A new XRCC1-containing complex and its role in cellular survival of methyl methanesulfonate treatment, Mol. Cell. Biol. 24 (2004) 8356?8365.

Complex with members: APTX, LIG3, XRCC1